# Biguanide
KEGG compound C07672
Also called: Guanylguanidine

Properties
* Formula: C2H7N5
* Exact mass: 101.0701
* Mol weight: 101.11

Cross-references
* CAS: 56-03-1
* PubChem: 9874
* NIKKAJI: J4.565I
